MNXR203081: reaction in the MetaNetX namespace

Reaction: (R)-malate (MNXM1608) + a quinone (MNXM740099) = enol-oxaloacetate (MNXM163366) + a quinol (MNXM56807)
Mass and charge balanced.

The same reaction in each source database:
- Rhea 79827: (R)-malate + a quinone = enol-oxaloacetate + a quinol
